A scheme of stimulus-responsive isoprenoid biosynthesis in solanaceous plants
Rewiring Mitogen-Activated Protein Kinase Cascade by Positive Feedback Confers Potato Blight Resistance. Chihiro Yamamizo, et al. Plant Physiol. 2006 Feb;140(2):681-692. PMC1361334, F1

A scheme of stimulus-responsive isoprenoid biosynthesis in solanaceous plants. Sesquiterpene cyclase is a key branch enzyme of isoprenoid pathway for the synthesis of sesquiterpenoid phytoalexins. Vetispiradiene synthase, which catalyzes farnesyl diphosphate into vetispiradiene (1, 2, 3b), produces a precursor of lubimin and rishitin in potato and H. muticus. 5-epi-Aristolochene synthase is a key enzyme for capsidiol production in tobacco and pepper (1, 2, 3a). Wound-induced sterol and steroid glycoalkaloid syntheses are suppressed in favor of sesquiterpenoid phytoalexin synthesis during expression of the HR.
